Organism: Escherichia coli K-12
Assembly: Homodimer

Components:
- ssuE (FMN reductase (NADPH), UniProt P80644), 2 copies

EC: 1.5.1.38
Rhea reactions: RHEA:21624
PDB structures: 4ptz, 4pty
Evidence: physical interaction evidence used in manual assertion (ECO:0000353); wwpdb:4pu0
References: PMID 24816272, PMID 10480865

Complex: FMN reductase complex
Complex Portal accession: CPX-2118
Also called: NAD(P)H-dependent FMN reductase; FMNH2:NAD(P)+ oxidoreductase; FMN reductase [NAD(P)H]; FRG; SsuE complex

Flavin oxidoreductase subunit that reduces flavin mononucleotid (FMN) to FMNH2 in a NAD(P)H-dependent manner. It provides FMNH2 to the alkanesulfonate monooxygenase subunit ssuD (CPX-2117) which catalyses the conversion of alkanesulfonates into aldehydes and sulfite under conditions of sulfur or cysteine starvation.

Properties: MW = 58 kD. A flavin mononucleotid molecule binds tightly in a deeply held site, which makes available a second binding site, in which either a second FMN or the nicotinamide of NADPH can bind. The SsuE enzyme has been shown to undergo a tetramer to dimer oligomeric change upon binding of FMN.

Gene Ontology: FMN reductase complex (GO:1990202); FMN reductase (NADPH) activity (GO:0052873); alkanesulfonate catabolic process (GO:0046306); NADPH binding (GO:0070402)